iECS88_1305: Transport, Inner Membrane (part 1 of 2)
Organism: Escherichia coli S88
322 reactions and 226 genes.

reaction | equation | compartment | EC | gene rule | PMID
12DGR120tipp: 1,2 diacylglycerol transport via flipping (periplasm to cytoplasm, n-C12:0) | 1,2-Diacyl-sn-glycerol (didodecanoyl, n-C12:0) [periplasm] => 1,2-Diacyl-sn-glycerol (didodecanoyl, n-C12:0) [cytosol] | several | - | - | -
12DGR140tipp: 1,2 diacylglycerol transport via flipping (periplasm to cytoplasm, n-C14:0) | 1,2-Diacyl-sn-glycerol (ditetradecanoyl, n-C14:0) [periplasm] => 1,2-Diacyl-sn-glycerol (ditetradecanoyl, n-C14:0) [cytosol] | several | - | - | -
12DGR141tipp: 1,2 diacylglycerol transport via flipping (periplasm to cytoplasm, n-C14:1) | 1,2-Diacyl-sn-glycerol (ditetradec-7-enoyl, n-C14:1) [periplasm] => 1,2-Diacyl-sn-glycerol (ditetradec-7-enoyl, n-C14:1) [cytosol] | several | - | - | -
12DGR160tipp: 1,2 diacylglycerol transport via flipping (periplasm to cytoplasm, n-C16:0) | 1,2-Diacyl-sn-glycerol (dihexadecanoyl, n-C16:0) [periplasm] => 1,2-Diacyl-sn-glycerol (dihexadecanoyl, n-C16:0) [cytosol] | several | - | - | -
12DGR161tipp: 1,2 diacylglycerol transport via flipping (periplasm to cytoplasm, n-C16:1) | 1,2-Diacyl-sn-glycerol (dihexadec-9-enoyl, n-C16:1) [periplasm] => 1,2-Diacyl-sn-glycerol (dihexadec-9-enoyl, n-C16:1) [cytosol] | several | - | - | -
12DGR180tipp: 1,2 diacylglycerol transport via flipping (periplasm to cytoplasm, n-C18:0) | 1,2-Diacyl-sn-glycerol (dioctadecanoyl, n-C18:0) [periplasm] => 1,2-Diacyl-sn-glycerol (dioctadecanoyl, n-C18:0) [cytosol] | several | - | - | -
12DGR181tipp: 1,2 diacylglycerol transport via flipping (periplasm to cytoplasm, n-C18:1) | 1,2-Diacyl-sn-glycerol (dioctadec-11-enoyl, n-C18:1) [periplasm] => 1,2-Diacyl-sn-glycerol (dioctadec-11-enoyl, n-C18:1) [cytosol] | several | - | - | -
2AGPA161tipp: 2-Acyl-sn-glycero-3-phosphatidate (n-C16:1) transporter via facilitated diffusion (periplasm) | 2-hexadec-9-enoyl-sn-glycerol 3-phosphate [periplasm] => 2-hexadec-9-enoyl-sn-glycerol 3-phosphate [cytosol] | several | - | ygeD | -
2AGPA180tipp: 2-Acyl-sn-glycero-3-phosphatidate (n-C18:0) transporter via facilitated diffusion (periplasm) | 2-octadecanoyl-sn-glycerol 3-phosphate [periplasm] => 2-octadecanoyl-sn-glycerol 3-phosphate [cytosol] | several | - | ygeD | -
2AGPA181tipp: 2-Acyl-sn-glycero-3-phosphatidate (n-C18:1) transporter via facilitated diffusion (periplasm) | 2-octadec-11-enoyl-sn-glycerol 3-phosphate [periplasm] => 2-octadec-11-enoyl-sn-glycerol 3-phosphate [cytosol] | several | - | ygeD | -
12PPDRtpp: (R)-Propane-1,2-diol facilitated transport (periplasm) | (R)-Propane-1,2-diol [periplasm] <=> (R)-Propane-1,2-diol [cytosol] | several | - | - | -
12PPDStpp: (S)-Propane-1,2-diol facilitated transport (periplasm) | (S)-Propane-1,2-diol [periplasm] <=> (S)-Propane-1,2-diol [cytosol] | several | - | - | -
14GLUCANabcpp: 1,4-alpha-D-glucan transport via ABC system (periplasm) | 1,4-alpha-D-glucan [periplasm] + ATP [cytosol] + H2O [cytosol] => 1,4-alpha-D-glucan [cytosol] + ADP [cytosol] + H+ [cytosol] + Phosphate [cytosol] | several | - | malE and malF and malG and malK | -
2AGPE120tipp: 2-Acyl-sn-glycero-3-phosphoethanolamine (n-C12:0) transporter via facilitated diffusion (periplasm) | 2-Acyl-sn-glycero-3-phosphoethanolamine (n-C12:0) [periplasm] => 2-Acyl-sn-glycero-3-phosphoethanolamine (n-C12:0) [cytosol] | several | - | ygeD | -
2AGPE140tipp: 2-Acyl-sn-glycero-3-phosphoethanolamine (n-C14:0) transporter via facilitated diffusion (periplasm) | 2-Acyl-sn-glycero-3-phosphoethanolamine (n-C14:0) [periplasm] => 2-Acyl-sn-glycero-3-phosphoethanolamine (n-C14:0) [cytosol] | several | - | ygeD | -
2AGPE141tipp: 2-Acyl-sn-glycero-3-phosphoethanolamine (n-C14:1) transporter via facilitated diffusion (periplasm) | 2-Acyl-sn-glycero-3-phosphoethanolamine (n-C14:1) [periplasm] => 2-Acyl-sn-glycero-3-phosphoethanolamine (n-C14:1) [cytosol] | several | - | ygeD | -
2AGPE160tipp: 2-Acyl-sn-glycero-3-phosphoethanolamine (n-C16:0) transporter via facilitated diffusion (periplasm) | 2-Acyl-sn-glycero-3-phosphoethanolamine (n-C16:0) [periplasm] => 2-Acyl-sn-glycero-3-phosphoethanolamine (n-C16:0) [cytosol] | several | - | ygeD | -
2AGPE161tipp: 2-Acyl-sn-glycero-3-phosphoethanolamine (n-C16:1) transporter via facilitated diffusion (periplasm) | 2-Acyl-sn-glycero-3-phosphoethanolamine (n-C16:1) [periplasm] => 2-Acyl-sn-glycero-3-phosphoethanolamine (n-C16:1) [cytosol] | several | - | ygeD | -
2AGPE180tipp: 2-Acyl-sn-glycero-3-phosphoethanolamine (n-C18:0) transporter via facilitated diffusion (periplasm) | 2-Acyl-sn-glycero-3-phosphoethanolamine (n-C18:0) [periplasm] => 2-Acyl-sn-glycero-3-phosphoethanolamine (n-C18:0) [cytosol] | several | - | ygeD | -
2AGPE181tipp: 2-Acyl-sn-glycero-3-phosphoethanolamine (n-C18:1) transporter via facilitated diffusion (periplasm) | 2-Acyl-sn-glycero-3-phosphoethanolamine (n-C18:1) [periplasm] => 2-Acyl-sn-glycero-3-phosphoethanolamine (n-C18:1) [cytosol] | several | - | ygeD | -
23DAPPAt2pp: 2,3-diaminopropionate transport in via proton symport | 2,3-diaminopropionate [periplasm] + H+ [periplasm] => 2,3-diaminopropionate [cytosol] + H+ [cytosol] | several | - | - | -
2AGPA120tipp: 2-Acyl-sn-glycero-3-phosphatidate (n-C12:0) transporter via facilitated diffusion (periplasm) | 2-dodecanoyl-sn-glycerol 3-phosphate [periplasm] => 2-dodecanoyl-sn-glycerol 3-phosphate [cytosol] | several | - | ygeD | -
2AGPG120tipp: 2-Acyl-sn-glycero-3-phosphoglycerol (n-C12:0) transporter via facilitated diffusion (periplasm) | 2-Acyl-sn-glycero-3-phosphoglycerol (n-C12:0) [periplasm] => 2-Acyl-sn-glycero-3-phosphoglycerol (n-C12:0) [cytosol] | several | - | ygeD | -
2AGPG140tipp: 2-Acyl-sn-glycero-3-phosphoglycerol (n-C14:0) transporter via facilitated diffusion (periplasm) | 2-Acyl-sn-glycero-3-phosphoglycerol (n-C14:0) [periplasm] => 2-Acyl-sn-glycero-3-phosphoglycerol (n-C14:0) [cytosol] | several | - | ygeD | -
2AGPG141tipp: 2-Acyl-sn-glycero-3-phosphoglycerol (n-C14:1) transporter via facilitated diffusion (periplasm) | 2-Acyl-sn-glycero-3-phosphoglycerol (n-C14:1) [periplasm] => 2-Acyl-sn-glycero-3-phosphoglycerol (n-C14:1) [cytosol] | several | - | ygeD | -
2AGPG160tipp: 2-Acyl-sn-glycero-3-phosphoglycerol (n-C16:0) transporter via facilitated diffusion (periplasm) | 2-Acyl-sn-glycero-3-phosphoglycerol (n-C16:0) [periplasm] => 2-Acyl-sn-glycero-3-phosphoglycerol (n-C16:0) [cytosol] | several | - | ygeD | -
2AGPG161tipp: 2-Acyl-sn-glycero-3-phosphoglycerol (n-C16:1) transporter via facilitated diffusion (periplasm) | 2-Acyl-sn-glycero-3-phosphoglycerol (n-C16:1) [periplasm] => 2-Acyl-sn-glycero-3-phosphoglycerol (n-C16:1) [cytosol] | several | - | ygeD | -
2AGPA140tipp: 2-Acyl-sn-glycero-3-phosphatidate (n-C14:0) transporter via facilitated diffusion (periplasm) | 2-tetradecanoyl-sn-glycerol 3-phosphate [periplasm] => 2-tetradecanoyl-sn-glycerol 3-phosphate [cytosol] | several | - | ygeD | -
2AGPA141tipp: 2-Acyl-sn-glycero-3-phosphatidate (n-C14:1) transporter via facilitated diffusion (periplasm) | 2-tetradec-7-enoyl-sn-glycerol 3-phosphate [periplasm] => 2-tetradec-7-enoyl-sn-glycerol 3-phosphate [cytosol] | several | - | ygeD | -
2AGPA160tipp: 2-Acyl-sn-glycero-3-phosphatidate (n-C16:0) transporter via facilitated diffusion (periplasm) | 2-hexadecanoyl-sn-glycerol 3-phosphate [periplasm] => 2-hexadecanoyl-sn-glycerol 3-phosphate [cytosol] | several | - | ygeD | -
2AGPG180tipp: 2-Acyl-sn-glycero-3-phosphoglycerol (n-C18:0) transporter via facilitated diffusion (periplasm) | 2-Acyl-sn-glycero-3-phosphoglycerol (n-C18:0) [periplasm] => 2-Acyl-sn-glycero-3-phosphoglycerol (n-C18:0) [cytosol] | several | - | ygeD | -
2AGPG181tipp: 2-Acyl-sn-glycero-3-phosphoglycerol (n-C18:1) transporter via facilitated diffusion (periplasm) | 2-Acyl-sn-glycero-3-phosphoglycerol (n-C18:1) [periplasm] => 2-Acyl-sn-glycero-3-phosphoglycerol (n-C18:1) [cytosol] | several | - | ygeD | -
3HPPtpp: 3-hydroxypropionate transport via proton symport (periplasm) | 3-Hydroxypropanoate [cytosol] + H+ [cytosol] => 3-Hydroxypropanoate [periplasm] + H+ [periplasm] | several | - | - | -
5MTRtpp: 5-Methylthio-D-ribose transport via proton symport (periplasm) | 5-Methylthio-D-ribose [cytosol] + H+ [cytosol] => 5-Methylthio-D-ribose [periplasm] + H+ [periplasm] | several | - | - | -
ACACt2pp: Acetoacetate transport via proton symport  (periplasm) | Acetoacetate [periplasm] + H+ [periplasm] <=> Acetoacetate [cytosol] + H+ [cytosol] | several | - | atoE | -
ACALDtpp: Acetaldehyde reversible transport (periplasm) | Acetaldehyde [periplasm] <=> Acetaldehyde [cytosol] | several | - | none (spontaneous) | -
ACGAptspp: N-Acetyl-D-glucosamine transport via PEP:Pyr PTS  (periplasm) | N-Acetyl-D-glucosamine [periplasm] + Phosphoenolpyruvate [cytosol] => N-Acetyl-D-glucosamine 6-phosphate [cytosol] + Pyruvate [cytosol] | several | - | (crr and ptsG and ptsH and ptsI) or (nagE and ptsH and ptsI) | -
PYRt2rpp: Pyruvate reversible transport via proton symport (periplasm) | H+ [periplasm] + Pyruvate [periplasm] <=> H+ [cytosol] + Pyruvate [cytosol] | several | - | - | -
ACSERtpp: O-Acetyl-L-serine export via facilitated transport | O-Acetyl-L-serine [cytosol] => O-Acetyl-L-serine [periplasm] | several | - | yfiK or eamA | -
ACt2rpp: Acetate reversible transport via proton symport (periplasm) | Acetate [periplasm] + H+ [periplasm] <=> Acetate [cytosol] + H+ [cytosol] | several | - | - | -
ACt4pp: Na+/Acetate symport (periplasm) | Acetate [periplasm] + Sodium [periplasm] => Acetate [cytosol] + Sodium [cytosol] | several | - | actP | -
ACMANAptspp: N-acetyl-D-mannosamine transport via PTS  (periplasm) | N-Acetyl-D-mannosamine [periplasm] + Phosphoenolpyruvate [cytosol] => N-Acetyl-D-mannosamine 6-phosphate [cytosol] + Pyruvate [cytosol] | several | - | manX and manY and manZ and ptsH and ptsI | -
ACMUMptspp: N-acetylmuramate transport via PEP:Pyr PTS (periplasm) | N-Acetylmuramate [periplasm] + Phosphoenolpyruvate [cytosol] => N-acetylmuramate 6-phosphate [cytosol] + Pyruvate [cytosol] | several | - | crr and murP and ptsH and ptsI | -
ACNAMt2pp: N-acetylneuraminate proton symport (periplasm) | N-Acetylneuraminate [periplasm] + H+ [periplasm] => N-Acetylneuraminate [cytosol] + H+ [cytosol] | several | - | nanT | -
ADEt2rpp: Adenine transport via proton symport (reversible) (periplasm) | Adenine [periplasm] + H+ [periplasm] <=> Adenine [cytosol] + H+ [cytosol] | several | - | yicE or yicO | -
ADNt2pp_copy1: Adenosine transport in via proton symport (periplasm) | Adenosine [periplasm] + H+ [periplasm] => Adenosine [cytosol] + H+ [cytosol] | several | - | nupG or nupC | -
ADNt2pp_copy2: Adenosine transport in via proton symport (periplasm) | Adenosine [periplasm] + H+ [periplasm] <=> Adenosine [cytosol] + H+ [cytosol] | several | - | xapB | -
ADOCBLabcpp: Adenosylcobalamin transport via ABC system (periplasm) | Adenosylcobalamin [periplasm] + ATP [cytosol] + H2O [cytosol] => Adenosylcobalamin [cytosol] + ADP [cytosol] + H+ [cytosol] + Phosphate [cytosol] | several | - | btuC and btuD and btuF | -
AKGt2rpp: 2-oxoglutarate reversible transport via symport (periplasm) | 2-Oxoglutarate [periplasm] + H+ [periplasm] <=> 2-Oxoglutarate [cytosol] + H+ [cytosol] | several | - | kgtP | -
ALAALAabcpp: D-alanyl-D-alanine (DalaDala) transport via ABC system (periplasm) | D-Alanyl-D-alanine [periplasm] + ATP [cytosol] + H2O [cytosol] => ADP [cytosol] + D-Alanyl-D-alanine [cytosol] + H+ [cytosol] + Phosphate [cytosol] | several | - | dppA and dppB and dppC and dppD and dppF | -
ALAabcpp: L-alanine transport via ABC system (periplasm) | L-Alanine [periplasm] + ATP [cytosol] + H2O [cytosol] => ADP [cytosol] + L-Alanine [cytosol] + H+ [cytosol] + Phosphate [cytosol] | several | - | livF and livG and livH and livJ and livM | -
ALAt2pp_copy2: L-alanine transport in via proton symport (periplasm) | L-Alanine [periplasm] + H+ [periplasm] <=> L-Alanine [cytosol] + H+ [cytosol] | several | - | - | -
ALAt2pp_copy1: L-alanine transport in via proton symport (periplasm) | L-Alanine [periplasm] + H+ [periplasm] => L-Alanine [cytosol] + H+ [cytosol] | several | - | cycA | -
ALAt4pp: L-alanine transport in via sodium symport (periplasm) | L-Alanine [periplasm] + Sodium [periplasm] => L-Alanine [cytosol] + Sodium [cytosol] | several | - | yaaJ | -
ALLTNt2rpp: Allantoin transport in via proton symport (periplasm) | Allantoin [periplasm] + H+ [periplasm] <=> Allantoin [cytosol] + H+ [cytosol] | several | - | ybbW | -
ARBTNabcpp: Aerobactin transport via ABC system (periplasm) | Aerobactin [periplasm] + ATP [cytosol] + H2O [cytosol] => ADP [cytosol] + Aerobactin [cytosol] + H+ [cytosol] + Phosphate [cytosol] | several | - | fhuB and fhuC and fhuD | -
ARBTptspp: Arbutin transport via PEP:Pyr PTS (periplasm) | Arbutin [periplasm] + Phosphoenolpyruvate [cytosol] => Arbutin 6-phosphate [cytosol] + Pyruvate [cytosol] | several | - | (bglF and ptsH and ptsI) or (ascF and ptsH and ptsI) | -
ASCBptspp: L-ascorbate transport via PEP:Pyr PTS (periplasm) | L-Ascorbate [periplasm] + Phosphoenolpyruvate [cytosol] => L-ascorbate-6-phosphate [cytosol] + Pyruvate [cytosol] | several | - | ptsH and ptsI and ulaC and ulaB and ulaA | -
ASNabcpp: L-asparagine transport via ABC system (periplasm) | L-Asparagine [periplasm] + ATP [cytosol] + H2O [cytosol] => ADP [cytosol] + L-Asparagine [cytosol] + H+ [cytosol] + Phosphate [cytosol] | several | - | - | -
ASNt2rpp: L-asparagine reversible transport via proton symport (periplasm) | L-Asparagine [periplasm] + H+ [periplasm] <=> L-Asparagine [cytosol] + H+ [cytosol] | several | - | ansP | -
BUTt2rpp: Butyrate transport via proton symport, reversible (periplasm) | Butyrate (n-C4:0) [periplasm] + H+ [periplasm] <=> Butyrate (n-C4:0) [cytosol] + H+ [cytosol] | several | - | atoE | -
ASPabcpp: L-aspartate transport via ABC system (periplasm) | L-Aspartate [periplasm] + ATP [cytosol] + H2O [cytosol] => ADP [cytosol] + L-Aspartate [cytosol] + H+ [cytosol] + Phosphate [cytosol] | several | 3.6.3.21 | gltI and gltJ and gltK and gltL | -
ASPt2pp_copy2: L-aspartate transport in via proton symport (periplasm) | L-Aspartate [periplasm] + H+ [periplasm] <=> L-Aspartate [cytosol] + H+ [cytosol] | several | - | - | -
ASPt2_2pp: Aspartate transport via proton symport (2 H) (periplasm) | L-Aspartate [periplasm] + 2 H+ [periplasm] => L-Aspartate [cytosol] + 2 H+ [cytosol] | several | - | dctA | -
ASPt2_3pp: L-asparate transport via proton symport (3 H) (periplasm) | L-Aspartate [periplasm] + 3 H+ [periplasm] => L-Aspartate [cytosol] + 3 H+ [cytosol] | several | - | dcuA or dcuB | -
ASPt2pp_copy1: L-aspartate transport in via proton symport (periplasm) | L-Aspartate [periplasm] + H+ [periplasm] => L-Aspartate [cytosol] + H+ [cytosol] | several | - | gltP | -
BALAt2pp: Beta-alanine transport in via proton symport (periplasm) | Beta-Alanine [periplasm] + H+ [periplasm] => Beta-Alanine [cytosol] + H+ [cytosol] | several | - | cycA | -
CO2tpp: CO2 transporter via diffusion (periplasm) | CO2 [periplasm] <=> CO2 [cytosol] | several | - | none (spontaneous) | -
BTNt2ipp: Biotin transport via proton symport (periplasm) | Biotin [periplasm] + H+ [periplasm] => Biotin [cytosol] + H+ [cytosol] | several | - | - | -
BUTSO3abcpp: Butanesulfonate transport via ABC system (periplasm) | ATP [cytosol] + Butanesulfonate [periplasm] + H2O [cytosol] => ADP [cytosol] + Butanesulfonate [cytosol] + H+ [cytosol] + Phosphate [cytosol] | several | - | (ssuA and ssuB and ssuC) or (tauA and tauB and tauC) | -
CRNabcpp: L-carnitine transport via ABC system (periplasm) | ATP [cytosol] + L-Carnitine [periplasm] + H2O [cytosol] => ADP [cytosol] + L-Carnitine [cytosol] + H+ [cytosol] + Phosphate [cytosol] | several | - | proV and proW and proX | -
CRNt2rpp: L-carnitine outward transport (H+ antiport) | L-Carnitine [periplasm] + H+ [periplasm] <=> L-Carnitine [cytosol] + H+ [cytosol] | several | - | proP | -
CRNt7pp: Carnitine/butyrobetaine antiporter (periplasm) | L-Carnitine [periplasm] + Gamma-butyrobetaine [cytosol] => L-Carnitine [cytosol] + Gamma-butyrobetaine [periplasm] | several | - | caiT | -
CPGNabcpp: Coprogen transport via ABC system (periplasm) | ATP [cytosol] + Coprogen [periplasm] + H2O [cytosol] => ADP [cytosol] + Coprogen [cytosol] + H+ [cytosol] + Phosphate [cytosol] | several | - | fhuB and fhuC and fhuD | -
CSNt2pp: Cytosine transport in via proton symport (periplasm) | Cytosine [periplasm] + H+ [periplasm] => Cytosine [cytosol] + H+ [cytosol] | several | - | codB | -
CTBTabcpp: Crotonobetaine transport via ABC system (periplasm) | ATP [cytosol] + Crotonobetaine [periplasm] + H2O [cytosol] => ADP [cytosol] + Crotonobetaine [cytosol] + H+ [cytosol] + Phosphate [cytosol] | several | - | proV and proW and proX | -
CTBTt2rpp: Cronobetaine outward transport (H+ antiport) | Crotonobetaine [periplasm] + H+ [periplasm] <=> Crotonobetaine [cytosol] + H+ [cytosol] | several | - | proP | -
CBIuabcpp: Cobinamide transport via ABC system (uptake, periplasm) | ATP [cytosol] + Cobinamide [periplasm] + H2O [cytosol] => ADP [cytosol] + Cobinamide [cytosol] + H+ [cytosol] + Phosphate [cytosol] | several | 3.6.3.33 | btuC and btuD and btuF | -
DADNt2pp: Deoxyadenosine transport in via proton symport (periplasm) | Deoxyadenosine [periplasm] + H+ [periplasm] => Deoxyadenosine [cytosol] + H+ [cytosol] | several | - | nupG or nupC | -
CBL1abcpp: Cob(1)alamin transport via ABC system (periplasm) | ATP [cytosol] + Cob(I)alamin [periplasm] + H2O [cytosol] => ADP [cytosol] + Cob(I)alamin [cytosol] + H+ [cytosol] + Phosphate [cytosol] | several | 3.6.3.33 | btuC and btuD and btuF | -
DALAt2pp: D-alanine transport in via proton symport (periplasm) | D-Alanine [periplasm] + H+ [periplasm] => D-Alanine [cytosol] + H+ [cytosol] | several | - | cycA | -
CYSDabcpp: D-cysteine uptake via ABC system (periplasm) | ATP [cytosol] + D-Cysteine [periplasm] + H2O [cytosol] => ADP [cytosol] + D-Cysteine [cytosol] + H+ [cytosol] + Phosphate [cytosol] | several | - | - | -
DAPabcpp: M-diaminopimelic acid ABC transport (periplasm) | Meso-2,6-Diaminoheptanedioate [periplasm] + ATP [cytosol] + H2O [cytosol] => Meso-2,6-Diaminoheptanedioate [cytosol] + ADP [cytosol] + H+ [cytosol] + Phosphate [cytosol] | several | - | - | -
CYTDt2pp_copy1: Cytidine transport in via proton symport (periplasm) | Cytidine [periplasm] + H+ [periplasm] => Cytidine [cytosol] + H+ [cytosol] | several | - | nupC or nupG | -
CYTDt2pp_copy2: Cytidine transport in via proton symport (periplasm) | Cytidine [periplasm] + H+ [periplasm] <=> Cytidine [cytosol] + H+ [cytosol] | several | - | xapB | -
D_LACt2pp: D-lactate transport via proton symport (periplasm) | H+ [periplasm] + D-Lactate [periplasm] <=> H+ [cytosol] + D-Lactate [cytosol] | several | - | yghK | -
DCYTt2pp: Deoxycytidine transport in via proton symport (periplasm) | Deoxycytidine [periplasm] + H+ [periplasm] => Deoxycytidine [cytosol] + H+ [cytosol] | several | - | nupC or nupG | -
DDGLCNt2rpp: 2-dehydro-3-deoxy-D-gluconate transport via proton symport, reversible (periplasm) | 2-Dehydro-3-deoxy-D-gluconate [periplasm] + H+ [periplasm] <=> 2-Dehydro-3-deoxy-D-gluconate [cytosol] + H+ [cytosol] | several | - | kdgT | -
DGSNt2pp: Deoxyguanosine transport in via proton symport (periplasm) | Deoxyguanosine [periplasm] + H+ [periplasm] => Deoxyguanosine [cytosol] + H+ [cytosol] | several | - | nupG | -
DHAtpp: Dihydroxyacetone transport via facilitated diffusion (periplasm) | Dihydroxyacetone [periplasm] <=> Dihydroxyacetone [cytosol] | several | - | - | -
DINSt2pp: Deoxyinosine transport in via proton symport (periplasm) | Deoxyinosine [periplasm] + H+ [periplasm] => Deoxyinosine [cytosol] + H+ [cytosol] | several | - | nupG | -
DURIt2pp: Deoxyuridine transport in via proton symport (periplasm) | Deoxyuridine [periplasm] + H+ [periplasm] => Deoxyuridine [cytosol] + H+ [cytosol] | several | - | nupG or nupC | -
DMSOtpp: Dimethyl sulfoxide transport via diffusion (periplasm) | Dimethyl sulfoxide [periplasm] <=> Dimethyl sulfoxide [cytosol] | several | - | none (spontaneous) | -
DSERt2pp: D-serine transport in via proton symport (periplasm) | H+ [periplasm] + D-Serine [periplasm] => H+ [cytosol] + D-Serine [cytosol] | several | - | cycA | -
ETHAt2pp: Ethanolamine transport in via proton symport | Ethanolamine [periplasm] + H+ [periplasm] => Ethanolamine [cytosol] + H+ [cytosol] | several | - | - | -
ETHSO3abcpp: Ethanesulfonate transport via ABC system (periplasm) | ATP [cytosol] + Ethanesulfonate [periplasm] + H2O [cytosol] => ADP [cytosol] + Ethanesulfonate [cytosol] + H+ [cytosol] + Phosphate [cytosol] | several | - | ssuA and ssuB and ssuC | -
ETOHtrpp: Ethanol reversible transport via diffusion (periplasm) | Ethanol [periplasm] <=> Ethanol [cytosol] | several | - | none (spontaneous) | -
F6Pt6_2pp: Fructose-6-phosphate transport via phosphate antiport (periplasm) | D-Fructose 6-phosphate [periplasm] + 2 Phosphate [cytosol] => D-Fructose 6-phosphate [cytosol] + 2 Phosphate [periplasm] | several | - | uhpT | -
CGLYabcpp: L-Cysteinylglycine (Cys-Gly) transport via ABC system (periplasm) | ATP [cytosol] + Cys Gly [periplasm] + H2O [cytosol] => ADP [cytosol] + Cys Gly [cytosol] + H+ [cytosol] + Phosphate [cytosol] | several | - | dppA and dppB and dppC and dppD and dppF | -
CHLabcpp: Choline transport via ABC system (periplasm) | ATP [cytosol] + Choline [periplasm] + H2O [cytosol] => ADP [cytosol] + Choline [cytosol] + H+ [cytosol] + Phosphate [cytosol] | several | - | yehW and yehX and yehY and yehZ | -
CHLt2pp: Choline transport via proton symport (periplasm) | Choline [periplasm] + H+ [periplasm] => Choline [cytosol] + H+ [cytosol] | several | - | betT | -
CHTBSptspp: Chitobiose transport via PEP:Pyr PTS (periplasm) | N,N'-diacetylchitobiose [periplasm] + Phosphoenolpyruvate [cytosol] => Diacetylchitobiose-6-phosphate [cytosol] + Pyruvate [cytosol] | several | - | ptsI | -
FALDtpp: Formaldehyde transport via diffusion (periplasm) | Formaldehyde [periplasm] <=> Formaldehyde [cytosol] | several | - | none (spontaneous) | -
G3PEabcpp: Sn-glycerol-3-phosphoethanolamine transport via ABC system (periplasm) | ATP [cytosol] + Sn-Glycero-3-phosphoethanolamine [periplasm] + H2O [cytosol] => ADP [cytosol] + Sn-Glycero-3-phosphoethanolamine [cytosol] + H+ [cytosol] + Phosphate [cytosol] | several | - | ugpA and ugpB and ugpC and ugpE | -
FEENTERtpp: Enterochelin transport (secretion) | Enterochelin [cytosol] + H+ [periplasm] => Enterochelin [periplasm] + H+ [cytosol] | several | - | ybdA | -
FRUURt2rpp: D-fructuronate transport via proton symport, reversible (periplasm) | D-Fructuronate [periplasm] + H+ [periplasm] <=> D-Fructuronate [cytosol] + H+ [cytosol] | several | - | gntP | -
FRUpts2pp: Fructose transport via PEP:Pyr PTS (f6p generating) (periplasm) | D-Fructose [periplasm] + Phosphoenolpyruvate [cytosol] => D-Fructose 6-phosphate [cytosol] + Pyruvate [cytosol] | several | - | manX and manY and manZ and ptsH and ptsI | -
G3PGabcpp: Sn-glycerol-3-phosphoglycerol transport via ABC system (periplasm) | ATP [cytosol] + Glycerophosphoglycerol [periplasm] + H2O [cytosol] => ADP [cytosol] + Glycerophosphoglycerol [cytosol] + H+ [cytosol] + Phosphate [cytosol] | several | - | ugpA and ugpB and ugpC and ugpE | -
FRUptspp: D-fructose transport via PEP:Pyr PTS (periplasm) | D-Fructose [periplasm] + Phosphoenolpyruvate [cytosol] => D-Fructose 1-phosphate [cytosol] + Pyruvate [cytosol] | several | - | fruA and fruB and ptsH and ptsI | -
FUCtpp: L-fucose transport via proton symport (periplasm) | L-Fucose [periplasm] + H+ [periplasm] <=> L-Fucose [cytosol] + H+ [cytosol] | several | - | fucP | -
G3PIabcpp: Sn-glycerol-3-phosphoethanolamine transport via ABC system (periplasm) | ATP [cytosol] + Sn-Glycero-3-phospho-1-inositol [periplasm] + H2O [cytosol] => ADP [cytosol] + Sn-Glycero-3-phospho-1-inositol [cytosol] + H+ [cytosol] + Phosphate [cytosol] | several | - | ugpA and ugpB and ugpC and ugpE | -
FUMt2_2pp: Fumarate transport via proton symport (2 H) (periplasm) | Fumarate [periplasm] + 2 H+ [periplasm] => Fumarate [cytosol] + 2 H+ [cytosol] | several | - | dctA | -
FUMt2_3pp: Fumarate transport via proton symport (3 H) (periplasm) | Fumarate [periplasm] + 3 H+ [periplasm] => Fumarate [cytosol] + 3 H+ [cytosol] | several | - | dcuA or dcuB or dcuC | -
G3PSabcpp: Sn-glycerol-3-phosphoserine transport via ABC system (periplasm) | ATP [cytosol] + Glycerophosphoserine [periplasm] + H2O [cytosol] => ADP [cytosol] + Glycerophosphoserine [cytosol] + H+ [cytosol] + Phosphate [cytosol] | several | - | ugpA and ugpB and ugpC and ugpE | -
GLCNt2rpp: D-gluconate transport via proton symport, reversible (periplasm) | D-Gluconate [periplasm] + H+ [periplasm] <=> D-Gluconate [cytosol] + H+ [cytosol] | several | - | gntP or gntU or gntT | -
G3PCabcpp: Sn-glycerol-3-phosphocholine transport via ABC system (periplasm) | ATP [cytosol] + Sn-Glycero-3-phosphocholine [periplasm] + H2O [cytosol] => ADP [cytosol] + Sn-Glycero-3-phosphocholine [cytosol] + H+ [cytosol] + Phosphate [cytosol] | several | - | ugpA and ugpB and ugpC and ugpE | -
GLCRt2rpp: D-glucarate transport via proton symport, reversible (periplasm) | D-Glucarate [periplasm] + H+ [periplasm] <=> D-Glucarate [cytosol] + H+ [cytosol] | several | - | garP or gudP | -
GLCURt2rpp: D-glucuronate transport via proton symport, reversible (periplasm) | D-Glucuronate [periplasm] + H+ [periplasm] <=> D-Glucuronate [cytosol] + H+ [cytosol] | several | - | kdgT or exuT | -
GLCabcpp: D-glucose transport via ABC system (periplasm) | ATP [cytosol] + D-Glucose [periplasm] + H2O [cytosol] => ADP [cytosol] + D-Glucose [cytosol] + H+ [cytosol] + Phosphate [cytosol] | several | 3.6.3.17 | mglA and mglB and mglC | -
GLCptspp: D-glucose transport via PEP:Pyr PTS (periplasm) | D-Glucose [periplasm] + Phosphoenolpyruvate [cytosol] => D-Glucose 6-phosphate [cytosol] + Pyruvate [cytosol] | several | - | (crr and malX and ptsH and ptsI) or (crr and ptsG and ptsH and ptsI) or (manX and manY and manZ and ptsH and ptsI) | -
GLCt2pp: D-glucose transport in via proton symport (periplasm) | D-Glucose [periplasm] + H+ [periplasm] => D-Glucose [cytosol] + H+ [cytosol] | several | - | galP | -
GLYALDtpp: Glyceraldehyde facilitated diffusion (periplasm) | D-Glyceraldehyde [periplasm] <=> D-Glyceraldehyde [cytosol] | several | - | glpF | -
GLYBabcpp: Glycine betaine transport via ABC system (periplasm) | ATP [cytosol] + Glycine betaine [periplasm] + H2O [cytosol] => ADP [cytosol] + Glycine betaine [cytosol] + H+ [cytosol] + Phosphate [cytosol] | several | - | yehW and yehX and yehY and yehZ | -
GLYBt2pp_copy1: Glycine betaine transport via proton symport (periplasm) | Glycine betaine [periplasm] + H+ [periplasm] => Glycine betaine [cytosol] + H+ [cytosol] | several | - | proP | -
GLYC2Pabcpp: Sn-Glycerol 2-phosphate transport via ABC system (periplasm) | ATP [cytosol] + Glycerol 2-phosphate [periplasm] + H2O [cytosol] => ADP [cytosol] + Glycerol 2-phosphate [cytosol] + H+ [cytosol] + Phosphate [cytosol] | several | - | ugpA and ugpB and ugpC and ugpE | -
GLNabcpp: L-glutamine transport via ABC system (periplasm) | ATP [cytosol] + L-Glutamine [periplasm] + H2O [cytosol] => ADP [cytosol] + L-Glutamine [cytosol] + H+ [cytosol] + Phosphate [cytosol] | several | 3.6.3.21 | glnH and glnP and glnQ | -
GLYC3Pabcpp: Sn-Glycerol 3-phosphate transport via ABC system (periplasm) | ATP [cytosol] + Glycerol 3-phosphate [periplasm] + H2O [cytosol] => ADP [cytosol] + Glycerol 3-phosphate [cytosol] + H+ [cytosol] + Phosphate [cytosol] | several | 3.6.3.20 | ugpA and ugpB and ugpC and ugpE | -
GLYC3Pt6pp: Glycerol-3-phosphate : phosphate antiporter (periplasm) | Glycerol 3-phosphate [periplasm] + Phosphate [cytosol] => Glycerol 3-phosphate [cytosol] + Phosphate [periplasm] | several | - | glpT | -
G6Pt6_2pp: Glucose-6-phosphate transport via phosphate antiport (periplasm) | D-Glucose 6-phosphate [periplasm] + 2 Phosphate [cytosol] => D-Glucose 6-phosphate [cytosol] + 2 Phosphate [periplasm] | several | - | uhpT | -
GLYCAt2rpp: D-glycerate transport via proton symport, reversible (periplasm) | (R)-Glycerate [periplasm] + H+ [periplasm] <=> (R)-Glycerate [cytosol] + H+ [cytosol] | several | - | gudP or garP | -
GLYCLTt2rpp: Glycolate transport via proton symport, reversible (periplasm) | Glycolate [periplasm] + H+ [periplasm] <=> Glycolate [cytosol] + H+ [cytosol] | several | - | yghK | -
GLUabcpp: L-glutamate transport via ABC system (periplasm) | ATP [cytosol] + L-Glutamate [periplasm] + H2O [cytosol] => ADP [cytosol] + L-Glutamate [cytosol] + H+ [cytosol] + Phosphate [cytosol] | several | 3.6.3.21 | gltI and gltJ and gltK and gltL | -
GLUABUTt7pp: 4-aminobutyrate/glutamate antiport (periplasm) | 4-Aminobutanoate [cytosol] + L-Glutamate [periplasm] <=> 4-Aminobutanoate [periplasm] + L-Glutamate [cytosol] | several | - | gadC | -
ABUTt2pp: 4-aminobutyrate transport in via proton symport (periplasm) | 4-Aminobutanoate [periplasm] + H+ [periplasm] => 4-Aminobutanoate [cytosol] + H+ [cytosol] | several | - | gabP | -
GLUt2rpp: L-glutamate transport via proton symport, reversible (periplasm) | L-Glutamate [periplasm] + H+ [periplasm] <=> L-Glutamate [cytosol] + H+ [cytosol] | several | - | gltP | -
GLUt4pp: Na+/glutamate symport (periplasm) | L-Glutamate [periplasm] + Sodium [periplasm] => L-Glutamate [cytosol] + Sodium [cytosol] | several | - | gltS | -
GLYCLTt4pp: Glycolate transport via sodium symport (periplasm) | Glycolate [periplasm] + Sodium [periplasm] => Glycolate [cytosol] + Sodium [cytosol] | several | - | actP | -
GLYCtpp: Glycerol transport via channel (periplasm) | Glycerol [cytosol] <=> Glycerol [periplasm] | several | - | glpF (can also be spontaneous) | -
GLYt2pp_copy1: Glycine transport in via proton symport (periplasm) | Glycine [periplasm] + H+ [periplasm] => Glycine [cytosol] + H+ [cytosol] | several | - | cycA | -
GLYt2pp_copy2: Glycine transport in via proton symport (periplasm) | Glycine [periplasm] + H+ [periplasm] <=> Glycine [cytosol] + H+ [cytosol] | several | - | - | -
GSNt2pp: Guanosine transport in via proton symport (periplasm) | Guanosine [periplasm] + H+ [periplasm] => Guanosine [cytosol] + H+ [cytosol] | several | - | nupG | -
GLYt4pp: Glycine transport in via sodium symport (periplasm) | Glycine [periplasm] + Sodium [periplasm] => Glycine [cytosol] + Sodium [cytosol] | several | - | yaaJ | -
GALCTNLt2pp: L-galactonate transport via proton symport (periplasm) | L-Galactonate [periplasm] + H+ [periplasm] => L-Galactonate [cytosol] + H+ [cytosol] | several | - | yjiZ | -
GUAt2pp: Guanine transport in via proton symport (periplasm) | Guanine [periplasm] + H+ [periplasm] => Guanine [cytosol] + H+ [cytosol] | several | - | yicE | -
GUAtpp: Guanine transport via diffusion (periplasm) | Guanine [periplasm] <=> Guanine [cytosol] | several | - | - | -
GALCTNt2pp: D-galactonate transport via proton symport (periplasm) | D-Galactonate [periplasm] + H+ [periplasm] => D-Galactonate [cytosol] + H+ [cytosol] | several | - | dgoT | -
H2Otpp: H2O transport via diffusion (periplasm) | H2O [periplasm] <=> H2O [cytosol] | several | - | aqpZ (can also be spontaneous) | -
GALCTt2rpp: D-galactarte transport via proton symport, reversible (periplasm) | D-Galactarate [periplasm] + H+ [periplasm] <=> D-Galactarate [cytosol] + H+ [cytosol] | several | - | gudP or garP | -
H2St1pp: H2s transport (periplasm) | Hydrogen sulfide [cytosol] => Hydrogen sulfide [periplasm] | several | - | none (spontaneous) | -
H2tpp: Hydrogen transport diffusion (periplasm) | Hydrogen [periplasm] <=> Hydrogen [cytosol] | several | - | none (spontaneous) | -
HEXt2rpp: Hexanoate transport via proton symport, reversible (periplasm) | H+ [periplasm] + Hexanoate (n-C6:0) [periplasm] <=> H+ [cytosol] + Hexanoate (n-C6:0) [cytosol] | several | - | atoE | -
HISabcpp: L-histidine transport via ABC system (periplasm) | ATP [cytosol] + H2O [cytosol] + L-Histidine [periplasm] => ADP [cytosol] + H+ [cytosol] + L-Histidine [cytosol] + Phosphate [cytosol] | several | 3.6.3.21 | hisJ and hisM and hisP and hisQ | -
HISt2rpp: L-histidine reversible transport via proton symport (periplasm) | H+ [periplasm] + L-Histidine [periplasm] <=> H+ [cytosol] + L-Histidine [cytosol] | several | - | aroP | -
HOMt2pp: L-homoserineserine efflux via proton symport | H+ [periplasm] + L-Homoserine [cytosol] => H+ [cytosol] + L-Homoserine [periplasm] | several | - | rhtA or rhtB | -
GALTptspp: Galactitol transport via PEP:Pyr PTS (periplasm) | Galactitol [periplasm] + Phosphoenolpyruvate [cytosol] => Galactitol 1-phosphate [cytosol] + Pyruvate [cytosol] | several | - | gatA and gatB and gatC and ptsH and ptsI | -
GALURt2rpp: D-galacturonate transport via proton symport, reversible (periplasm) | D-Galacturonate [periplasm] + H+ [periplasm] <=> D-Galacturonate [cytosol] + H+ [cytosol] | several | - | exuT | -
ILEabcpp: L-isoleucine transport via ABC system (periplasm) | ATP [cytosol] + H2O [cytosol] + L-Isoleucine [periplasm] => ADP [cytosol] + H+ [cytosol] + L-Isoleucine [cytosol] + Phosphate [cytosol] | several | - | livF and livG and livH and livJ and livM | -
ILEt2rpp: L-isoleucine reversible transport via proton symport (periplasm) | H+ [periplasm] + L-Isoleucine [periplasm] <=> H+ [cytosol] + L-Isoleucine [cytosol] | several | - | brnQ | -
HYXNtpp: Hypoxanthine transport (periplasm) | Hypoxanthine [periplasm] <=> Hypoxanthine [cytosol] | several | - | - | -
INDOLEt2rpp: Indole transport via proton symport, reversible (periplasm) | H+ [periplasm] + Indole [periplasm] <=> H+ [cytosol] + Indole [cytosol] | several | - | mtr | -
GALabcpp: D-galactose transport via ABC system (periplasm) | ATP [cytosol] + D-Galactose [periplasm] + H2O [cytosol] => ADP [cytosol] + D-Galactose [cytosol] + H+ [cytosol] + Phosphate [cytosol] | several | 3.6.3.17 | (mglA and mglB and mglC) or (yjfF and ytfQ and ytfR and ytfT) | -
INSt2pp_copy1: Inosine transport in via proton symport (periplasm) | H+ [periplasm] + Inosine [periplasm] => H+ [cytosol] + Inosine [cytosol] | several | - | nupG | -
INSt2pp_copy2: Inosine transport in via proton symport (periplasm) | H+ [periplasm] + Inosine [periplasm] <=> H+ [cytosol] + Inosine [cytosol] | several | - | xapB | -
GALt2pp: D-galactose transport in via proton symport (periplasm) | D-Galactose [periplasm] + H+ [periplasm] => D-Galactose [cytosol] + H+ [cytosol] | several | - | galP | -
GAM6Pt6_2pp: D-Glucosamine 6-phosphate transport via phosphate antiport (periplasm) | D-Glucosamine 6-phosphate [periplasm] + 2 Phosphate [cytosol] => D-Glucosamine 6-phosphate [cytosol] + 2 Phosphate [periplasm] | several | - | uhpT | -
LALADGLUtpp: L-alanyl-D-glutamate transport in via proton symport (periplasm) | L-alanine-D-glutamate [periplasm] + H+ [periplasm] => L-alanine-D-glutamate [cytosol] + H+ [cytosol] | several | - | ydgR or yhiP or yjdL or ybgH | -